Text mining of the figure suggests these Mus musculus genes: Panx3, Lrp6, Lrp5, Gsk3b, Ctnnb1

Caption: Panx3 signaling pathways inhibit osteoprogenitor cell proliferation and promote cell cycle exit. A, Wnt signaling in the proliferation stage of osteoprogenitor cells. Wnt binding to a frizzled receptor and its co-receptors LRP5/6 stabilizes the β-catenin protein. The inactivation of GSK-3β by phosphorylation through PKA is involved in this β-catenin stabilization process. The stable β-catenin is translocated to the nucleus and activates gene expression necessary for cell proliferation. PKA also activates CREB by phosphorylation, which induces expression of cell cycle genes for proliferation. B, Panx3 signaling in the transition from proliferation to differentiation of osteoprogenitor cells. Panx3 is induced by BMP and functions as a hemichannel. The Panx3 hemichannel releases intracellular ATP, resulting in a decrease in cAMP/PKA signaling, which in turn reduces proliferation. The reduced PKA activity promotes GSK3β activation, which phosphorylates β-catenin for its degradation, leading to the inhibition of cell growth. An increase in the inactive CREB by the reduced PKA activity results in reduced proliferation. In addition, ATP released from the Panx3 hemichannel binds to ATP receptors (P2Rs) in its own cell and/or in neighboring cells and activates PI3K and Akt signaling. Akt activation promotes the Panx3 ER Ca2+ channel to increase [Ca2+]i levels, which leads to activation of the CaM/calmodulin kinase (CaMK) pathway. The Panx3-mediated CaM kinase activation promotes Smad/p21 signaling for cell cycle exit. Dotted arrows in the ATP/cAMP/PKA pathways indicate reduced signaling by the Panx3 hemichannel. Red crossed bars indicate that the reduced PKA activity increases the active form of GSK3β and inactive form of CREB.
Paper: Pannexin 3 Inhibits Proliferation of Osteoprogenitor Cells by Regulating Wnt and p21 Signaling. Masaki Ishikawa, et al. J Biol Chem. 2014 Jan 31;289(5):2839-2851. PMC3908416, F8
Pathway figure: Panx3 signaling pathways inhibit osteoprogenitor cell proliferation and promote cell cycle exit
